Decreased, Chicken Ovalbumin Upstream Promoter Transcription Factor II (COUP-TFII) leads to Decreased, steroidogenic protein expression
Key event relationship 3167, AOP-Wiki
Upstream event: Decreased, Chicken Ovalbumin Upstream Promoter Transcription Factor II (COUP-TFII)
Downstream event: Decreased, steroidogenic protein expression

Taxa (evidence): Vertebrates (moderate)
Life stages: All life stages (moderate)
Sex: Unspecific (moderate)

Part of:
- Decreased, Chicken Ovalbumin Upstream Promoter Transcription Factor II (COUP-TFII) leads to Impaired, Spermatogenesis (AOP 526)
- Decreased, Chicken Ovalbumin Upstream Promoter Transcription Factor II (COUP-TFII) leads to Hypospadias, increased (AOP 527)

Description:
In this key event relationship we are focused on the decrease in Chicken Ovalbumin Upstream Promoter Transcription Factor II (COUP-TFII) gene expression, and corresponding decreased abundance of steroidogenesis enzymes involved in the synthesis of steroid compounds. COUP-TFII is also known as also known as Nuclear Receptor Subfamily 2 Group F Member 2 (NR2F2) (Mendoza-Villarroel et al. 2014). COUP-TFII protein can act as a transcription regulator by binding to promoter regions inducing both inhibition and activation of gene expression. Here we focus on decreased protein expression of enzymes involved in steroid synthesis (ex. CYP17, CYP11). Research interest has focused on the shared SF-1/COUP-TFII binding site for CYP17, CYP11 (van den Dreische et al. 2012; Palermo et al. 2021).

Evidence collection:
This Key Event Relationship was developed as part of an Environmental Protection Agency effort to represent putative AOPs from peer-reviewed literature which were heretofore unrepresented in the AOP-Wiki. Palermo et al. (2021) focused on identifying Adverse Outcome Pathways associated with adverse male reproductive outcomes from phthalate exposure through review of existing literature, and provided initial network analysis.
Authors of KER 3167 did a further evaluation of published peer-reviewed literature to provide additional evidence in support of the key event relationship.

Biological plausibility:
Predominantly in laboratory mammal studies, COUP-TFII gene expression has been studied via toxicant exposure as well as contrasting wild-type strains to strains with decreased COUP-TFII function, and consistently shown decreased steroidogenic enzyme activity. COUP-TFII protein regulates the gene expression of enzymes involved in steroid biosynthesis through binding to promoter regions; decreased production of these enzymes results in decreased steroids.

Empirical evidence:
Species | Duration | Dose | Decreased COUP-TFII? | Decreased Steroidogenic Enzymes? | Summary | Citation
Mouse (Mus musculus) | 40 days | Knock-out gene study. | yes | yes | CD1-mice, various cell lines with wild-type and knock-out gene expression, decreased COUP-IIF (NR2F2) expression decreased the steroidogenic acute regulatory (STAR) gene expression. | Mendoza-Villarroel et al. (2014)
Mouse (Mus musculus) | 3 months | 1 mg/50 g bw tamoxifen for 5 consecutive days in utero, knock-out gene study, juvenile exposure. | yes | yes | COUP-TFII flox/flox mice and CAGG-Cre-ERTM mice, tamoxifen exposure to inhibit COUP-TFII function, decreased COUP-IIF expression decreased 3β-HSD, 450Scc, and CYP17 gene expression, genes related to steroid biosynthesis. | Qin et al. (2008)
Rat (Rattus norvegicus) | 8 days | 20, 100, 500 mg/kg/day DBP, 100 ug/kg/day dexamethasone, 100 ug/kg diethylstilbestrol every other day, mixture 500 mg/kg/day DBP plus 100 ug/kg day dexamethasone in utero | yes | yes | Wistar rats, dose-dependent response decreased COUP-IIF and decreased STAR, CYP17, CYP11 gene expression, genes related to steroid biosynthesis. | van den Driesche et al. (2012)

Taxonomic applicability:
Life Stage: Beginning after organogenesis.
Sex: Applies to both males and females.
Taxonomic: Most representative studies have been done in mammals (humans, lab mice, lab rats); plausible for all vertebrates.

References:
Mendoza-Villarroel, R.E., Robert, N.M., Martin, L.J., Brousseau, C., and Tremblay, J.J. 2014. The Nuclear Receptor NR2F2 Activates Star Expression and Steroidogenesis in Mouse MA-10 and MLTC-1 Leydig Cells. Biology of Reproduction 91(1) Article 26: 1-12.
Palermo, C.M., Foreman, J.E., Wikoff, D.S., and Lea, I. 2021. Development of a putative adverse outcome pathway network for male rat reproductive tract abnormalities with specific considerations for the androgen sensitive window of development. Current Research in Toxicology 2: 254–271.
Qin, J., Tsai, M.-J., and Tsai S.Y. 2008. Essential Roles of COUP-TFII in Leydig Cell Differentiation
and Male Fertility. Public Library of Science One 3(9): e3285.
van den Driesche, S., Walker, M., McKinnel, C., Scott, HM., Eddie, S.L., Mitchell, R.T., Seckl, J.R., Drake, A.J., Smith, L.B., Anderson, R.A., and Sharpe, R.M. 2012. Proposed Role for COUP-TFII in Regulating Fetal Leydig Cell Steroidogenesis, Perturbation of Which Leads to Masculinization Disorders in Rodents. Public Library of Science One 7(5): e37064.
NOTE: Italics indicate edits from John Frisch